Pathway figure: Biosynthetic pathway for the biogenic arylalkylamines and their N-acylated products in D
Paper: Probing the Chemical Mechanism and Critical Regulatory Amino Acid Residues of Drosophila melanogaster Arylalkylamine N-acyltransferase Like 2. Daniel R. Dempsey, et al. Insect Biochem Mol Biol. ;66:1-12. PMC4663176, S1
Text mining of the figure suggests these Homo sapiens genes: TPH1, AANAT, DDC

Caption: Biosynthetic pathway for the biogenic arylalkylamines and their N-acylated products in D. melanogaster. (A) Tyrosine biosynthesis. Reaction 1, tyrosine decarboxylase (TDC); 2, tyrosine hydroxylase (TYH); 3, aromatic amino acid decarboxylase (AADC); 4, tyramine β-hydroxylase (TβH); 5, arylalkylamine N-acetyltransferase (AANAT). (B) Tryptophan biosynthesis. Reaction 6, tryptophan decarboxlyase (TPH); 7, aromatic amino acid decarboxylase (AADC); 8, arylalkylamine N-acetyltransferase (AANAT).
